Ginsenoside Rg1 in protecting ischemic myocardium
Roles and mechanisms of ginsenoside Rg1 in coronary artery disease: Progress and perspectives. Lixiao Zhang, et al. J Ginseng Res. 2025 May;49(3). PMC12125588, F2

Mechanisms of ginsenoside Rg1 in protecting ischemic myocardium.Ginsenoside Rg1 (Rg1) offers significant cardioprotection in ischemic myocardium through multiple mechanisms. A. Anti-apoptotic effects: Rg1 prevents apoptosis in cardiomyocytes by promoting the dissociation of Bcl-2 and Beclin-2, regulating the HIF-α/ERK and PI3K/Akt/mTOR pathways, as well as inhibiting intracellular ATP depletion to suppress AMPK pathway activation. This leads to increased expression of anti-apoptotic proteins Bcl-2 and Beclin-2, and decreased expression of pro-apoptotic proteins Bax, caspase-3, and caspase-9. B. Antioxidant activity: Rg1 enhances oxidative stress response by regulating intracellular Ca2+ equilibrium, reducing ROS, and boosting mitochondrial membrane potential, thus preserving mitochondrial structure and function. Key pathways include inhibition of the RhoA/ROCK pathway, suppression of GSTP-1 to facilitate OPA-1 expression, and activation of the Akt/GSK-3β pathway through P2X7 expression inhibition. C. Anti-inflammatory effects: Rg1 attenuates inflammatory responses in myocardial cells by inhibiting the NF-κB/p65 pathway through TLR4 receptor suppression, stimulating the AMPK/Nrf2/HO-1 pathway, preventing the activation of the NLRP-3 inflammasome, and promoting macrophage M2 polarization. Collectively, these mechanisms reduce the secretion of inflammatory cytokines, thereby alleviating inflammation.Abbreviations: HIF-α, hypoxia-inducible factor alpha; ERK, extracellular signal-regulated kinase; PI3K, phosphoinositide 3-kinase; mTOR, mammalian target of rapamycin; Bcl-2, B-cell lymphoma 2; Bax, bcl-2-associated X protein; RhoA, ras homolog gene family member A; ROCK, Rho-associated protein kinase; GSTP-1, glutathione S-transferase pi-1; OPA-1, optic atrophy 1; GSK-3β, glycogen synthase kinase 3 beta; P2X7, purinergic receptor P2X ligand-gated ion channel 7; MMP, mitochondrial membrane potential; NF-κB, nuclear factor kappa B; NLRP-3, NOD-like receptor protein 3; TLR4, toll-like receptor 4; AMPK, AMP-activated protein kinase; Nrf2, nuclear factor erythroid 2-related factor 2; HO-1, heme oxygenase-1

Automatic matches of the figure's words to Homo sapiens gene names (unchecked): TLR4, RHOA, GSTP1, OPA1, MTOR, PINK1, SOD1, NLRP3
